N/A, sedation
Key event 634, AOP-Wiki

Level of organisation: Individual
Component: object anesthesia (D000758), action increased
Upstream events: Decrease, histaminergic neuron excitation
Downstream events: Decreased, locomotion

Part of:
- Histamine (H2) receptor antagonism leading to reduced survival (AOP 99, as key event)